branched-chain alpha-keto acid dehydrogenase system
Rhea reaction RHEA:13997

Enzyme classification: EC 1.2.1.25, branched-chain alpha-keto acid dehydrogenase system
Equation: 3-methyl-2-oxobutanoate + NAD(+) + CoA = 2-methylpropanoyl-CoA + CO2 + NADH
Left side:
- 3-methyl-2-oxobutanoate: CHEBI:11851; formula C5H7O3, charge -1; SMILES CC(C)C(=O)C(=O)[O-]
- NAD(+) [NAD(1−)]: CHEBI:57540; formula C21H26N7O14P2, charge -1; SMILES NC(=O)c1ccc[n+]([C@@H]2O[C@H](COP(=O)([O-])OP(=O)([O-])OC[C@H]3O[C@@H](n4cnc5c(N)ncnc54)[C@H](O)[C@@H]3O)[C@@H](O)[C@H]2O)c1
- CoA [coenzyme A(4−)]: CHEBI:57287; formula C21H32N7O16P3S, charge -4; SMILES CC(C)(COP(=O)([O-])OP(=O)([O-])OC[C@H]1O[C@@H](n2cnc3c(N)ncnc32)[C@H](O)[C@@H]1OP(=O)([O-])[O-])[C@@H](O)C(=O)NCCC(=O)NCCS
Right side:
- 2-methylpropanoyl-CoA [isobutyryl-CoA(4−)]: CHEBI:57338; formula C25H38N7O17P3S, charge -4; SMILES CC(C)C(=O)SCCNC(=O)CCNC(=O)[C@H](O)C(C)(C)COP(=O)([O-])OP(=O)([O-])OC[C@H]1O[C@@H](n2cnc3c(N)ncnc32)[C@H](O)[C@@H]1OP(=O)([O-])[O-]
- CO2 [carbon dioxide]: CHEBI:16526; formula CO2, charge 0; SMILES O=C=O
- NADH [NADH(2−)]: CHEBI:57945; formula C21H27N7O14P2, charge -2; SMILES NC(=O)C1=CN([C@@H]2O[C@H](COP(=O)([O-])OP(=O)([O-])OC[C@H]3O[C@@H](n4cnc5c(N)ncnc54)[C@H](O)[C@@H]3O)[C@@H](O)[C@H]2O)C=CC1
Reaction SMILES (left to right): CC(C)C(=O)C(=O)[O-].NC(=O)C1=CC=C[N+]([C@@H]2O[C@H](COP(=O)([O-])OP(=O)([O-])OC[C@H]3O[C@@H](N4C=NC5=C4N=CN=C5N)[C@H](O)[C@@H]3O)[C@@H](O)[C@H]2O)=C1.CC(C)(COP(=O)([O-])OP(=O)([O-])OC[C@H]1O[C@@H](N2C=NC3=C2N=CN=C3N)[C@H](O)[C@@H]1OP(=O)([O-])[O-])[C@@H](O)C(=O)NCCC(=O)NCCS>>CC(C)C(=O)SCCNC(=O)CCNC(=O)[C@H](O)C(C)(C)COP(=O)([O-])OP(=O)([O-])OC[C@H]1O[C@@H](N2C=NC3=C2N=CN=C3N)[C@H](O)[C@@H]1OP(=O)([O-])[O-].O=C=O.NC(=O)C1=CN([C@@H]2O[C@H](COP(=O)([O-])OP(=O)([O-])OC[C@H]3O[C@@H](N4C=NC5=C4N=CN=C5N)[C@H](O)[C@@H]3O)[C@@H](O)[C@H]2O)C=CC1
Status: approved, chemically balanced.
Cross-references: MetaCyc 1.2.1.25-RXN; KEGG R01210

Literature: PMID:4308861
